Reaction: 2-oxohex-3-enedioic acid = 2 H(+) + (3E)-2-oxohex-3-enedioate
Mass and charge balanced.

The same reaction in each source database:
- ModelSEED: (2Z,4E)-2-hydroxyhexa-2,4-dienedioate = (3E)-2-oxohex-3-enedioate

Names: RXN-13120.c

Source identifiers: ModelSEED rxn23401
MetaNetX MNXR197532
